D-Mannonate (cpd00403) in ModelSEED biochemistry

formula C6H11O7, charge -1, mass 195.0; SMILES O=C([O-])[C@@H](O)[C@@H](O)[C@H](O)[C@H](O)CO; InChIKey RGHNJXZEOKUKBD-MBMOQRBOSA-M

Synonyms: mannonate

KEGG C00514; MetaCyc D-MANNONATE; ChEBI 17767; BiGG mana

Consumed in:
- NAD + D-Mannonate <=> NADH + H+ + D-Fructuronate (rxn01775, EC 1.1.1.57)
- NAD + D-Mannonate <=> NADH + H+ + D-Mannuronate (rxn01776, EC 1.1.1.131)
- NADP + D-Mannonate <=> NADPH + H+ + D-Mannuronate (rxn01777, EC 1.1.1.131)
- D-Mannonate => H2O + 2-keto-3-deoxygluconate (rxn03885, EC 4.2.1.8)
- NAD + D-Mannonate <=> NADH + H+ + FRUCTURONATE (rxn20178, EC 1.1.1.57)
- D-Mannonate + NAD-P-OR-NOP <=> H+ + D-Mannuronate + NADH-P-OR-NOP (rxn20182, EC 1.1.1.131)
- D-Mannonate + NAD-P-OR-NOP <=> H+ + NADH-P-OR-NOP + D-mannuronates (rxn41540, EC 1.1.1.131)
- NADP + D-Mannonate <=> NADPH + H+ + FRUCTURONATE (rxn46339)
- NAD + D-Mannonate <=> NADH + H+ + aldehydo-D-mannuronate (rxn48633)
- NADP + D-Mannonate <=> NADPH + H+ + aldehydo-D-mannuronate (rxn48634)
- NAD + D-Mannonate <=> NADH + H+ + D-Tagaturonate (rxn53191)